Pathway figure: Distinct macrophage phenotypes induced by TMAO
Paper: Trimethylamine-N-oxide: the microbial cue in immune-mediated disorders. Gauri Mirji, et al. Trends Endocrinol Metab. 2026 Mar 11;NA(NA). PMC13151962, F2
Text mining of the figure suggests these Homo sapiens genes: CD36, SRA1, IFNG, CD44, CD86, ARG1, IRF7, AHR, CXCL9, NLRP3

Caption: Exposure of macrophages to TMAO promotes their differentiation into distinct functional phenotypes: foam cell–like macrophages: characterized by increased lipid uptake through scavenger receptors such as CD36, leading to foam cell formation commonly associated with atherosclerosis. Oxidative stress–associated macrophages: marked by elevated production of reactive oxygen species (ROS) and activation of inflammasome signaling pathways, which drives secretion of proinflammatory cytokines such as IL-1β. Antitumor macrophages: exhibit polarization toward an antitumor phenotype, with increased expression of immunostimulatory markers, including activation of the type I interferon response, which is associated with enhanced activation of CD8+ T cells. IFN: interferon; IL-1β: interleukin-1β; mtROS: mitochondrial reactive oxygen species; TMAO: trimethylamine-N-oxide; TNF-α: tumor necrosis factor-α; AHR: aryl hydrocarbon receptor; VEGF: vascular endothelial growth factor
